Pathway: chorismate biosynthesis
Organism: Salinispora arenicola (strain CNS-205)

Class: Metabolic intermediate biosynthesis

Sub-pathway: chorismate from D-erythrose 4-phosphate and phosphoenolpyruvate
Step 3 of 7: 3-dehydroquinate dehydratase, gene aroQ (Sare_1841), UniProt A8LY09, EC 4.2.1.10
  3-dehydroquinate = 3-dehydroshikimate + H2O [RHEA:21096]
  Function: Catalyzes a trans-dehydration via an enolate intermediate.
  Evidence for the pathway: by sequence model
Step 5 of 7: Shikimate kinase, gene aroK (Sare_1839), UniProt A8LY07, EC 2.7.1.71
  shikimate + ATP = 3-phosphoshikimate + ADP + H(+) [RHEA:13121]
  Cofactors: Mg(2+)
  Location: Cytoplasm
  Evidence for the pathway: by sequence model
